Organism: Gossypium hirsutum (Upland cotton) (Gossypium mexicanum)

Sub-pathway: (S)-malate from isocitrate
Step 1 of 2: Isocitrate lyase, UniProt P17069, EC 4.1.3.1
  D-threo-isocitrate = glyoxylate + succinate [RHEA:13245]
  Cofactors: Mg(2+)
  Location: Glyoxysome
  Function: Involved in storage lipid mobilization during the growth of higher plant seedling.
  Evidence for the pathway: by similarity
Step 2 of 2: Malate synthase, glyoxysomal, UniProt P17432, EC 2.3.3.9
  glyoxylate + acetyl-CoA + H2O = (S)-malate + CoA + H(+) [RHEA:18181]
  Cofactors: Mg(2+)
  Location: Glyoxysome

Pathway: glyoxylate cycle (carbohydrate metabolism) in Gossypium hirsutum (Upland cotton) (Gossypium mexicanum).
